Précis of signaling pathways involved in glioma and inhibition by mTOR, AKT, PI3K and ERK inhibitors and genetic configuration of TSC1 and TSC2
Insights into molecular therapy of glioma: current challenges and next generation blueprint. Y Rajesh, et al. Acta Pharmacol Sin. 2017 May;38(5):591-613. PMC5457688, F4

Précis of signaling pathways involved in glioma and inhibition by mTOR, AKT, PI3K and ERK inhibitors and genetic configuration of TSC1 and TSC2. Continuous lines with arrow end exhibits activation and with blunt end exhibits inhibition. Growth factors up on binding to transmembrane receptors result in PI3Kinase activity which elevates PIP3 levels, thus activating AKT leading to anti-apoptotic/pro-cell proliferation effects. It has been also reported that HSP90 also phosphorylates AKT. AKT and /or ERK upon activation inhibits TSC1/TSC2 complex. But PTEN negatively regulates AKT. The C terminal GAP of tuberin inhibits Rheb (G protein, an activator of mTORC1) leading to increase in levels of ribosomal S6-kinase and phosphorylated ribosomal S6. Drugs potently inhibiting at different level of the signaling pathway has been also presented, respectively. The TSC1 gene comprises of 23 exons, 1164 amino acids (aa) with 130 kDa molecular mass and interacts with TSC2 in the region of 302–430 aa. It has coiled-coil (CC, aa 719–998) and potential transmembrane (TM, aa 127–144) domains at the N- and C-terminal regions. The TSC2 gene comprises of 41 exons, 1807 aa with 200 kDa molecular mass and interacts with TSC1 in the region of 1-418 aa. The gene also consists of two coiled-coils (CC, aa 346–371 and aa 1008–1021), a leucine zipper (LZ, aa 75–107), a Rheb-GAP (aa 1517–1674) and a calmodulin-binding (CAM, aa 1740–1758) domain. The N-terminal CC domain is essential for its association with TSC1. At specific aa residues the activity of TSC1 and TSC2 is synchronized by both inhibitory and activating phosphorylation events. In TSC1, the presence of glycogen synthase 3 beta (GSK3B) sites Thr357 and Thr390 activates and presence of cyclin dependent kinase (CDK1) sites Thr417, Ser584, and Thr1047 inhibits TSC1-TSC2 complex activity. In TSC2, the presence of AMP kinase (AMPK) sites Thr1227 and Ser1345 activates and presence of extracellular-related kinase (ERK2) sites Ser664; AKT/protein kinase B (PKB) sites Ser939, Ser981, Thr1462; mitogen-activated protein kinase- activated protein kinase 2 (MK2) site Ser1210 and p90 ribosomal S6 kinase 1 (RSK1) site Ser1798 inhibits TSC1-TSC2 complex activity.

Possible Homo sapiens genes, matched automatically to the figure's text: PDK1, PTEN, MTOR, TSC1, TSC2, RHEB, EIF4E
